# Cecum
Organism: Homo sapiens
Source: UniProt tissue, tissue

Members (4):
1. FABP6, GPBAR1, MOGAT3, SLC10A2